Docosahexaenoic Acids (part 2 of 2)
Homo sapiens, Comparative Toxicogenomics Database, MeSH D004281

- [Vitamin E co-treated with Docosahexaenoic Acids] inhibits the reaction [TNF results in increased apoptotic process], in Monocytes, U937 Cells (PMID 10801904)
- Vitamin E inhibits the reaction [Docosahexaenoic Acids results in increased apoptotic process], in Pancreas, Cell Line, Tumor (PMID 16201853)
- [MAP1LC3B protein results in increased susceptibility to Docosahexaenoic Acids] which results in increased autolysosome, in Endothelial Cells, Cell Line (PMID 31499122)
- [MAP1LC3B protein results in increased susceptibility to Docosahexaenoic Acids] which results in increased autophagosome assembly, in Endothelial Cells, Cell Line (PMID 31499122)
- Docosahexaenoic Acids inhibits the reaction [Arsenic Trioxide affects calcium ion homeostasis], in Cell Line (PMID 29751151)
- Docosahexaenoic Acids results in decreased cell cycle, in Pancreas, Cell Line, Tumor (PMID 16201853)
- alpha-Tocopherol inhibits the reaction [Docosahexaenoic Acids promotes the reaction [Aminolevulinic Acid analog results in increased cell death]], in Lung, Cell Line, Tumor (PMID 15803209)
- Docosahexaenoic Acids analog results in increased cell death, in MCF-7 Cells (PMID 27041074)
- Docosahexaenoic Acids analog results in increased cell death, in Breast, Cell Line, Tumor (PMID 27041074)
- [Docosahexaenoic Acids co-treated with methylmercuric chloride] results in increased cell death, in Neurons, Cell Line, Tumor (PMID 30769081)
- Docosahexaenoic Acids promotes the reaction [Aminolevulinic Acid analog results in increased cell death], in Lung, Cell Line, Tumor (PMID 15803209)
- Docosahexaenoic Acids promotes the reaction [Aminolevulinic Acid analog results in increased cell death], in Neuroglia, Cell Line, Tumor (PMID 15803209)
- Docosahexaenoic Acids results in increased cell death, in Mammary Glands, Human, Cell Line, Tumor (PMID 7698423)
- Docosahexaenoic Acids inhibits the reaction [Arsenic Trioxide results in decreased cell growth], in Cell Line (PMID 29751151)
- Docosahexaenoic Acids results in decreased cell population proliferation, in Mammary Glands, Human, Cell Line, Tumor (PMID 7698423)
- Docosahexaenoic Acids results in decreased cell population proliferation, in Hep G2 Cells (PMID 25448278)
- Docosahexaenoic Acids results in decreased cell population proliferation, in Liver, Cell Line, Tumor (PMID 25448278)
- pifithrin inhibits the reaction [Docosahexaenoic Acids results in decreased cell population proliferation], in Hep G2 Cells (PMID 25448278)
- pifithrin inhibits the reaction [Docosahexaenoic Acids results in decreased cell population proliferation], in Liver, Cell Line, Tumor (PMID 25448278)
- Docosahexaenoic Acids affects cellular component organization, in Bone and Bones, Cell Line, Tumor (PMID 35483669)
- [Cytarabine co-treated with [Fatty Acids, Omega-3 results in increased abundance of [Eicosapentaenoic Acid co-treated with Docosahexaenoic Acids]]] results in decreased cellular metabolic process, in B-Lymphocytes, Cell Line, Tumor (PMID 39613235)
- [Cytarabine co-treated with [[ferric ammonium citrate results in increased abundance of Iron] co-treated with [Fatty Acids, Omega-3 results in increased abundance of [Eicosapentaenoic Acid co-treated with Docosahexaenoic Acids]]]] results in decreased cellular metabolic process, in B-Lymphocytes, Cell Line, Tumor (PMID 39613235)
- [Fatty Acids, Omega-3 results in increased abundance of [Eicosapentaenoic Acid co-treated with Docosahexaenoic Acids]] which results in decreased cellular metabolic process, in B-Lymphocytes, Cell Line, Tumor (PMID 39613235)
- [[ferric ammonium citrate results in increased abundance of Iron] co-treated with [Fatty Acids, Omega-3 results in increased abundance of [Eicosapentaenoic Acid co-treated with Docosahexaenoic Acids]]] results in decreased cellular metabolic process, in B-Lymphocytes, Cell Line, Tumor (PMID 39613235)
- Docosahexaenoic Acids results in increased detection of oxidative stress, in Hep G2 Cells (PMID 25448278)
- [[[Fatty Acids, Omega-3 results in increased abundance of [Eicosapentaenoic Acid co-treated with Docosahexaenoic Acids]] co-treated with [ferric ammonium citrate results in increased abundance of Iron]] co-treated with Cytarabine] results in increased detection of oxidative stress, in B-Lymphocytes, Cell Line, Tumor (PMID 39613235)
- [[[[Fatty Acids, Omega-3 results in increased abundance of [Eicosapentaenoic Acid co-treated with Docosahexaenoic Acids]] co-treated with [ferric ammonium citrate results in increased abundance of Iron]] co-treated with Cytarabine] results in increased detection of oxidative stress] which results in increased abundance of Malondialdehyde, in B-Lymphocytes, Cell Line, Tumor (PMID 39613235)
- [[[[Fatty Acids, Omega-3 results in increased abundance of [Eicosapentaenoic Acid co-treated with Docosahexaenoic Acids]] co-treated with [ferric ammonium citrate results in increased abundance of Iron]] co-treated with Cytarabine] results in increased detection of oxidative stress] which results in increased abundance of Reactive Oxygen Species, in B-Lymphocytes, Cell Line, Tumor (PMID 39613235)
- [[Fatty Acids, Omega-3 results in increased abundance of [Eicosapentaenoic Acid co-treated with Docosahexaenoic Acids]] co-treated with [ferric ammonium citrate results in increased abundance of Iron]] results in increased detection of oxidative stress, in B-Lymphocytes, Cell Line, Tumor (PMID 39613235)
- [[[Fatty Acids, Omega-3 results in increased abundance of [Eicosapentaenoic Acid co-treated with Docosahexaenoic Acids]] co-treated with [ferric ammonium citrate results in increased abundance of Iron]] results in increased detection of oxidative stress] which results in increased abundance of Reactive Oxygen Species, in B-Lymphocytes, Cell Line, Tumor (PMID 39613235)
- [[Fatty Acids, Omega-3 results in increased abundance of [Eicosapentaenoic Acid co-treated with Docosahexaenoic Acids]] which co-treated with Cytarabine] results in increased detection of oxidative stress, in B-Lymphocytes, Cell Line, Tumor (PMID 39613235)
- [[[Fatty Acids, Omega-3 results in increased abundance of [Eicosapentaenoic Acid co-treated with Docosahexaenoic Acids]] which co-treated with Cytarabine] results in increased detection of oxidative stress] which results in increased abundance of Reactive Oxygen Species, in B-Lymphocytes, Cell Line, Tumor (PMID 39613235)
- pifithrin inhibits the reaction [Docosahexaenoic Acids results in increased detection of oxidative stress], in Hep G2 Cells (PMID 25448278)
- Acetylcysteine inhibits the reaction [Docosahexaenoic Acids results in increased DNA modification], in Lung, Epithelial Cells, Cell Line, Tumor (PMID 26381084)
- Docosahexaenoic Acids results in increased DNA modification, in Lung, Epithelial Cells, Cell Line, Tumor (PMID 26381084)
- Docosahexaenoic Acids inhibits the reaction [Arsenic Trioxide results in decreased glutathione biosynthetic process], in Cell Line (PMID 29751151)
- [Eicosapentaenoic Acid analog co-treated with Docosahexaenoic Acids analog] results in increased glutathione metabolic process, in Hep G2 Cells (PMID 25659769)
- [[Eicosapentaenoic Acid analog co-treated with Docosahexaenoic Acids analog] results in increased glutathione metabolic process] which results in increased abundance of Glutathione, in Hep G2 Cells (PMID 25659769)
- Docosahexaenoic Acids inhibits the reaction [Arsenic Trioxide results in decreased glutathione peroxidase activity], in Cell Line (PMID 29751151)
- Docosahexaenoic Acids inhibits the reaction [TNF protein results in increased heterotypic cell-cell adhesion], in THP-1 Cells (PMID 31499122)
- GW 6471 inhibits the reaction [Docosahexaenoic Acids inhibits the reaction [TNF protein results in increased heterotypic cell-cell adhesion]], in THP-1 Cells (PMID 31499122)
- PPARA protein affects the reaction [Docosahexaenoic Acids inhibits the reaction [TNF protein results in increased heterotypic cell-cell adhesion]], in THP-1 Cells (PMID 31499122)
- Chlormethiazole inhibits the reaction [[CYP2E1 protein results in increased susceptibility to Docosahexaenoic Acids] which results in increased JUN kinase activity], in Hep G2 Cells (PMID 16963249)
- [CYP2E1 protein results in increased susceptibility to Docosahexaenoic Acids] which results in increased JUN kinase activity, in Hep G2 Cells (PMID 16963249)
- [Cytarabine co-treated with [Fatty Acids, Omega-3 results in increased abundance of [Eicosapentaenoic Acid co-treated with Docosahexaenoic Acids]]] results in increased lactate dehydrogenase activity, in B-Lymphocytes, Cell Line, Tumor, Extracellular Fluid (PMID 39613235)
- [Cytarabine co-treated with [[ferric ammonium citrate results in increased abundance of Iron] co-treated with [Fatty Acids, Omega-3 results in increased abundance of [Eicosapentaenoic Acid co-treated with Docosahexaenoic Acids]]]] results in increased lactate dehydrogenase activity, in B-Lymphocytes, Cell Line, Tumor, Extracellular Fluid (PMID 39613235)
- [Fatty Acids, Omega-3 results in increased abundance of [Eicosapentaenoic Acid co-treated with Docosahexaenoic Acids]] which results in increased lactate dehydrogenase activity, in B-Lymphocytes, Cell Line, Tumor, Extracellular Fluid (PMID 39613235)
- [[ferric ammonium citrate results in increased abundance of Iron] co-treated with [Fatty Acids, Omega-3 results in increased abundance of [Eicosapentaenoic Acid co-treated with Docosahexaenoic Acids]]] results in increased lactate dehydrogenase activity, in B-Lymphocytes, Cell Line, Tumor, Extracellular Fluid (PMID 39613235)
- Docosahexaenoic Acids inhibits the reaction [Arsenic Trioxide results in increased L-aspartate:2-oxoglutarate aminotransferase activity], in Cell Line (PMID 29751151)
- Chlormethiazole inhibits the reaction [[CYP2E1 protein results in increased susceptibility to Docosahexaenoic Acids] which results in increased lipid catabolic process], in Hep G2 Cells (PMID 16963249)
- [CYP2E1 protein results in increased susceptibility to Docosahexaenoic Acids] which results in increased lipid catabolic process, in Hep G2 Cells (PMID 16963249)
- Docosahexaenoic Acids inhibits the reaction [Arsenic Trioxide results in increased lipid catabolic process], in Cell Line (PMID 29751151)
- alpha-Tocopherol inhibits the reaction [[Aminolevulinic Acid analog co-treated with Docosahexaenoic Acids] results in increased membrane lipid catabolic process], in Lung, Cell Line, Tumor (PMID 15803209)
- alpha-Tocopherol inhibits the reaction [[Aminolevulinic Acid analog co-treated with Docosahexaenoic Acids] results in increased membrane lipid catabolic process], in Colon, Cell Line, Tumor (PMID 15803209)
- alpha-Tocopherol inhibits the reaction [Docosahexaenoic Acids promotes the reaction [Aminolevulinic Acid analog results in increased membrane lipid catabolic process]], in Colon, Cell Line, Tumor (PMID 15803209)
- alpha-Tocopherol inhibits the reaction [Docosahexaenoic Acids promotes the reaction [Aminolevulinic Acid analog results in increased membrane lipid catabolic process]], in Neuroglia, Cell Line, Tumor (PMID 15803209)
- [Aminolevulinic Acid analog co-treated with Docosahexaenoic Acids] results in increased membrane lipid catabolic process, in Colon, Cell Line, Tumor (PMID 15803209)
- [Aminolevulinic Acid analog co-treated with Docosahexaenoic Acids] results in increased membrane lipid catabolic process, in Lung, Cell Line, Tumor (PMID 15803209)
- [Cystathionine inhibits the reaction [Docosahexaenoic Acids results in increased transport of Glutathione]] which results in decreased membrane lipid catabolic process, in Pancreas, Cell Line, Tumor (PMID 16201853)
- Docosahexaenoic Acids promotes the reaction [Aminolevulinic Acid analog results in increased membrane lipid catabolic process], in Colon, Cell Line, Tumor (PMID 15803209)
- Docosahexaenoic Acids promotes the reaction [Aminolevulinic Acid analog results in increased membrane lipid catabolic process], in Neuroglia, Cell Line, Tumor (PMID 15803209)
- Docosahexaenoic Acids results in increased membrane lipid catabolic process, in Mammary Glands, Human, Cell Line, Tumor (PMID 7698423)
- [Methionine inhibits the reaction [Docosahexaenoic Acids results in increased transport of Glutathione]] which results in decreased membrane lipid catabolic process, in Pancreas, Cell Line, Tumor (PMID 16201853)
- Spermine inhibits the reaction [Docosahexaenoic Acids results in increased membrane lipid catabolic process], in Mammary Glands, Human, Cell Line, Tumor (PMID 7698423)
- [[[Fatty Acids, Omega-3 results in increased abundance of [Eicosapentaenoic Acid co-treated with Docosahexaenoic Acids]] co-treated with [ferric ammonium citrate results in increased abundance of Iron]] co-treated with Cytarabine] affects mitotic cell cycle process, in B-Lymphocytes, Cell Line, Tumor (PMID 39613235)
- [[[[Fatty Acids, Omega-3 results in increased abundance of [Eicosapentaenoic Acid co-treated with Docosahexaenoic Acids]] co-treated with [ferric ammonium citrate results in increased abundance of Iron]] co-treated with Cytarabine] affects mitotic cell cycle process] which results in increased mitotic G1 phase, in B-Lymphocytes, Cell Line, Tumor (PMID 39613235)
- [Fatty Acids, Omega-3 results in increased abundance of [Eicosapentaenoic Acid co-treated with Docosahexaenoic Acids]] which affects mitotic cell cycle process, in B-Lymphocytes, Cell Line, Tumor (PMID 39613235)
- [[Fatty Acids, Omega-3 results in increased abundance of [Eicosapentaenoic Acid co-treated with Docosahexaenoic Acids]] which affects mitotic cell cycle process] which results in increased mitotic G1 phase, in B-Lymphocytes, Cell Line, Tumor (PMID 39613235)
- Docosahexaenoic Acids affects negative regulation of cell migration, in MCF-7 Cells (PMID 23288142)
- [Docosahexaenoic Acids results in decreased expression of MMP10 protein] which affects negative regulation of cell migration, in Stomach, Cell Line, Tumor (PMID 22285823)
- HMOX1 protein affects the reaction [Docosahexaenoic Acids affects negative regulation of cell migration], in MCF-7 Cells (PMID 23288142)
- Docosahexaenoic Acids results in increased negative regulation of cell population proliferation, in Bone and Bones, Cell Line, Tumor (PMID 35483669)
- [Docosahexaenoic Acids results in decreased expression of MMP10 protein] which affects negative regulation of protein phosphorylation, in Stomach, Cell Line, Tumor (PMID 22285823)
- Docosahexaenoic Acids inhibits the reaction [Arsenic Trioxide results in increased nitric oxide transport], in Cell Line (PMID 29751151)
- 3-methyladenine inhibits the reaction [Docosahexaenoic Acids results in increased peptidase activator activity involved in apoptotic process], in Lung, Epithelial Cells, Cell Line, Tumor (PMID 26381084)
- Acetylcysteine inhibits the reaction [Docosahexaenoic Acids results in increased peptidase activator activity involved in apoptotic process], in Lung, Epithelial Cells, Cell Line, Tumor (PMID 26381084)
- Docosahexaenoic Acids results in increased peptidase activator activity involved in apoptotic process, in Lung, Epithelial Cells, Cell Line, Tumor (PMID 26381084)
- Docosahexaenoic Acids inhibits the reaction [Arsenic Trioxide results in decreased plasma membrane organization], in Cell Line (PMID 29751151)
- 3-methyladenine inhibits the reaction [Docosahexaenoic Acids results in increased positive regulation of autophagosome assembly], in Lung, Epithelial Cells, Cell Line, Tumor (PMID 26381084)
- Docosahexaenoic Acids results in increased positive regulation of autophagosome assembly, in Lung, Epithelial Cells, Cell Line, Tumor (PMID 26381084)
- [Eicosapentaenoic Acid analog co-treated with Docosahexaenoic Acids analog] inhibits the reaction [2,2',4,4'-tetrabromodiphenyl ether results in increased positive regulation of cell death], in Hep G2 Cells (PMID 25659769)
- [Eicosapentaenoic Acid analog co-treated with Docosahexaenoic Acids analog] results in decreased positive regulation of cell death, in Hep G2 Cells (PMID 25659769)
- Docosahexaenoic Acids inhibits the reaction [Tetradecanoylphorbol Acetate affects positive regulation of ERK1 and ERK2 cascade], in MCF-7 Cells (PMID 23288142)
- [Eicosapentaenoic Acid analog co-treated with Docosahexaenoic Acids analog] inhibits the reaction [2,2',4,4'-tetrabromodiphenyl ether results in decreased positive regulation of mitochondrial membrane potential], in Hep G2 Cells (PMID 25659769)
- Docosahexaenoic Acids inhibits the reaction [Tetradecanoylphorbol Acetate affects positive regulation of NF-kappaB transcription factor activity], in MCF-7 Cells (PMID 23288142)
- 2-(4-morpholinyl)-8-phenyl-4H-1-benzopyran-4-one inhibits the reaction [Docosahexaenoic Acids results in increased positive regulation of protein import into nucleus], in MCF-7 Cells (PMID 28807874)
- 2-(4-morpholinyl)-8-phenyl-4H-1-benzopyran-4-one inhibits the reaction [[Docosahexaenoic Acids results in increased positive regulation of protein import into nucleus] which affects the localization of NFE2L2 protein], in MCF-7 Cells (PMID 28807874)
- Acetylcysteine inhibits the reaction [Docosahexaenoic Acids results in increased positive regulation of protein import into nucleus], in MCF-7 Cells (PMID 28807874)
- Acetylcysteine inhibits the reaction [[Docosahexaenoic Acids results in increased positive regulation of protein import into nucleus] which affects the localization of NFE2L2 protein], in MCF-7 Cells (PMID 28807874)
- Docosahexaenoic Acids results in increased positive regulation of protein import into nucleus, in MCF-7 Cells (PMID 28807874)
- [Docosahexaenoic Acids results in increased positive regulation of protein import into nucleus] which affects the localization of NFE2L2 protein, in MCF-7 Cells (PMID 28807874)
- Docosahexaenoic Acids inhibits the reaction [Tetradecanoylphorbol Acetate affects positive regulation of protein kinase B signaling], in MCF-7 Cells (PMID 23288142)
- Docosahexaenoic Acids inhibits the reaction [Tetradecanoylphorbol Acetate affects positive regulation of protein kinase C signaling], in MCF-7 Cells (PMID 23288142)
- Docosahexaenoic Acids results in increased positive regulation of protein targeting to mitochondrion, in MCF-7 Cells (PMID 28807874)
- [Docosahexaenoic Acids results in increased positive regulation of protein targeting to mitochondrion] which affects the localization of BAX protein, in MCF-7 Cells (PMID 28807874)
- [Docosahexaenoic Acids results in increased positive regulation of protein targeting to mitochondrion] which affects the localization of OSGIN1 protein, in MCF-7 Cells (PMID 28807874)
- [Docosahexaenoic Acids results in increased positive regulation of protein targeting to mitochondrion] which affects the localization of TP53 protein, in MCF-7 Cells (PMID 28807874)
- OSGIN1 protein promotes the reaction [Docosahexaenoic Acids results in increased positive regulation of protein targeting to mitochondrion], in MCF-7 Cells (PMID 28807874)
- OSGIN1 protein promotes the reaction [[Docosahexaenoic Acids results in increased positive regulation of protein targeting to mitochondrion] which affects the localization of BAX protein], in MCF-7 Cells (PMID 28807874)
- OSGIN1 protein promotes the reaction [[Docosahexaenoic Acids results in increased positive regulation of protein targeting to mitochondrion] which affects the localization of TP53 protein], in MCF-7 Cells (PMID 28807874)
- Docosahexaenoic Acids results in increased positive regulation of reactive oxygen species biosynthetic process, in MCF-7 Cells (PMID 28807874)
- [Eicosapentaenoic Acid analog co-treated with Docosahexaenoic Acids analog] inhibits the reaction [2,2',4,4'-tetrabromodiphenyl ether results in increased positive regulation of reactive oxygen species biosynthetic process], in Hep G2 Cells (PMID 25659769)
- Docosahexaenoic Acids results in increased positive regulation of release of cytochrome c from mitochondria, in MCF-7 Cells (PMID 28807874)
- [Docosahexaenoic Acids results in increased positive regulation of release of cytochrome c from mitochondria] which affects the localization of CYCS protein, in MCF-7 Cells (PMID 28807874)
- OSGIN1 protein promotes the reaction [Docosahexaenoic Acids results in increased positive regulation of release of cytochrome c from mitochondria], in MCF-7 Cells (PMID 28807874)
- OSGIN1 protein promotes the reaction [[Docosahexaenoic Acids results in increased positive regulation of release of cytochrome c from mitochondria] which affects the localization of CYCS protein], in MCF-7 Cells (PMID 28807874)
- [Docosahexaenoic Acids results in increased transcription coregulator activity] which results in increased positive regulation of retinoic acid receptor signaling pathway, in Bone and Bones, Cell Line, Tumor (PMID 35483669)
- Acetylcysteine inhibits the reaction [Docosahexaenoic Acids results in increased protein oxidation], in Lung, Epithelial Cells, Cell Line, Tumor (PMID 26381084)
- Docosahexaenoic Acids results in increased protein oxidation, in Lung, Epithelial Cells, Cell Line, Tumor (PMID 26381084)
- Docosahexaenoic Acids inhibits the reaction [Arsenic Trioxide results in decreased P-type calcium transporter activity], in Cell Line (PMID 29751151)
- Docosahexaenoic Acids inhibits the reaction [Arsenic Trioxide results in decreased P-type sodium:potassium-exchanging transporter activity], in Cell Line (PMID 29751151)
- Acetylcysteine inhibits the reaction [Docosahexaenoic Acids results in increased reactive oxygen species biosynthetic process], in U937 Cells (PMID 26163453)
- Docosahexaenoic Acids inhibits the reaction [Arsenic Trioxide results in increased reactive oxygen species biosynthetic process], in Cell Line (PMID 29751151)
- Docosahexaenoic Acids results in increased reactive oxygen species biosynthetic process, in U937 Cells (PMID 26163453)
- [Docosahexaenoic Acids results in decreased expression of MMP10 protein] which affects regulation of ERK1 and ERK2 cascade, in Stomach, Cell Line, Tumor (PMID 22285823)
- Docosahexaenoic Acids affects regulation of mitochondrial membrane potential, in Hep G2 Cells (PMID 25448278)
- Docosahexaenoic Acids inhibits the reaction [Arsenic Trioxide affects regulation of mitochondrial membrane potential], in Cell Line (PMID 29751151)
- pifithrin inhibits the reaction [Docosahexaenoic Acids affects regulation of mitochondrial membrane potential], in Hep G2 Cells (PMID 25448278)
- [Docosahexaenoic Acids results in decreased expression of MMP10 protein] which affects regulation of protein kinase B signaling, in Stomach, Cell Line, Tumor (PMID 22285823)
- [CYP2E1 protein results in increased susceptibility to Docosahexaenoic Acids] which results in increased release of cytochrome c from mitochondria, in Hep G2 Cells (PMID 16963249)
- Docosahexaenoic Acids results in increased release of cytochrome c from mitochondria, in Hep G2 Cells (PMID 25448278)
- pifithrin inhibits the reaction [Docosahexaenoic Acids results in increased release of cytochrome c from mitochondria], in Hep G2 Cells (PMID 25448278)
- 1,2-bis(2-aminophenoxy)ethane N,N,N',N'-tetraacetic acid acetoxymethyl ester inhibits the reaction [Docosahexaenoic Acids analog results in increased response to oxidative stress], in Neuroglia, Cell Line, Tumor (PMID 20525221)
- [Docosahexaenoic Acids co-treated with astaxanthine] results in increased response to oxidative stress, in Hep G2 Cells (PMID 24157545)
- Docosahexaenoic Acids promotes the reaction [Thalidomide analog results in increased response to oxidative stress], in Neuroglia, Cell Line, Tumor (PMID 20525221)
- Docosahexaenoic Acids results in increased response to oxidative stress, in Neuroglia, Cell Line, Tumor (PMID 20525221)
- Docosahexaenoic Acids results in increased response to oxidative stress, in Hep G2 Cells (PMID 24157545)
- Docosahexaenoic Acids inhibits the reaction [Arsenic Trioxide results in decreased superoxide dismutase activity], in Cell Line (PMID 29751151)
- Docosahexaenoic Acids results in increased transcription coregulator activity, in Bone and Bones, Cell Line, Tumor (PMID 35483669)
- [Diclofenac affects unsaturated fatty acid biosynthetic process] which results in increased abundance of Docosahexaenoic Acids, in HEK293 Cells (PMID 32220568)
- thymoquinone inhibits the reaction [[Diclofenac affects unsaturated fatty acid biosynthetic process] which results in increased abundance of Docosahexaenoic Acids], in HEK293 Cells (PMID 32220568)
- [Tunicamycin affects unsaturated fatty acid biosynthetic process] which results in decreased abundance of Docosahexaenoic Acids, in Hepatocytes, Cell Line (PMID 29027487)
- ursodoxicoltaurine inhibits the reaction [[Tunicamycin affects unsaturated fatty acid biosynthetic process] which results in decreased abundance of Docosahexaenoic Acids], in Hepatocytes, Cell Line (PMID 29027487)
